EC 4.1.1.45: aminocarboxymuconate-semialdehyde decarboxylase (BRENDA) (part 1 of 2)
Reaction: 2-amino-3-(3-oxoprop-1-en-1-yl)but-2-enedioate = 2-aminomuconate semialdehyde + CO2
Class: Lyases > Carbon-carbon lyases > Carboxy-lyases
Synonyms: Decarboxylase, aminocarboxymuconate semialdehyde, Picolinic acid carboxylase, Picolinic acid decarboxylase, alpha-Amino-beta-carboxymuconate-epsilon-semialdehade decarboxylase, alpha-Amino-beta-carboxymuconate-epsilon-semialdehyde beta-decarboxylase, Amino-carboxymuconate-semialdehyde decarboxylase, Picolinic decarboxylase, ACMSD, 3-(3-oxoprop-2-enyl)-2-aminobut-2-endioate carboxy-lyase, alpha-amino-beta-carboxymuconate-epsilon-semialdehyde decarboxylase, ACMSDase, 2-amino-3-carboxymuconate-6-semialdehyde decarboxylase, NbaD enzyme, ACMSD I, ACMS decarboxylase, 2-amino 3-carboxymuconate 6-semialdehyde decarboxylase, alpha-amino-beta-carboxymuconic-epsilon-semialdehyde decarboxylase, alpha-amino beta-carboxymuconate epsilon-semialdehyde decarboxylase, hACMSD, picolinic carboxylase
BRENDA pathways: tryptophan metabolism
KEGG pathways: Tryptophan metabolism
MetaCyc pathways: 2-amino-3-carboxymuconate semialdehyde degradation to 2-hydroxypentadienoate; 2-amino-3-carboxymuconate semialdehyde degradation to glutaryl-CoA; 2-nitrobenzoate degradation I

Protein in Pseudomonas fluorescens: nbaD (Q83V25) [Muraki 2003, Huo 2012]; studied in [Li 2005, Liu 2006, Martynowski 2006, Li 2006, Li 2007, Gaetjens 2009, Huo 2013]
Reaction and mechanism in Pseudomonas fluorescens: 2-amino-3-(3-oxoprop-1-en-1-yl)but-2-enedioate = 2-aminomuconate semialdehyde + CO2 (the decarboxylation occurs first to generate an unstable alpha-aminomuconate-epsilon-semialdehyde intermediate, which then undergoes a relatively slow release from the enzyme and a much slower cyclization to yield the final product) [Li 2007]
Natural substrates and products in Pseudomonas fluorescens: 2-amino-3-(3-oxoprop-1-en-1-yl)but-2-enedioate -> 2-aminomuconate-6-semialdehyde + CO2 (2-nitrobenzoate degradation pathway) [Muraki 2003]; 2-amino-3-(3-oxoprop-1-en-1-yl)but-2-enedioate -> 2-aminomuconate semialdehyde + CO2 [Huo 2012, Huo 2013]
Substrates and products in Pseudomonas fluorescens: 2-amino-3-(3-oxoprop-1-en-1-yl)but-2-enedioate -> 2-aminomuconate-6-semialdehyde + CO2 [Muraki 2003, Li 2005]; 2-amino-3-(3-oxoprop-2-enyl)-but-2-enedioate -> 2-aminomuconate-6-semialdehyde + CO2 [Liu 2006, Martynowski 2006, Li 2006]; 2-amino-3-(3-oxoprop-2-enyl)-but-2-enedioate -> 2-aminomuconate-6-semialdehyde + CO2 (the decarboxylation occurs first to generate an unstable alpha-aminomuconate-epsilon-semialdehyde intermediate, which then undergoes a relatively slow release from the enzyme and a much slower cyclization to yield the final product) [Li 2007]; 2-amino-3-(3-oxoprop-1-en-1-yl)but-2-enedioate -> 2-aminomuconate semialdehyde + CO2 [Gaetjens 2009]
Metals and ions in Pseudomonas fluorescens: Cd2+ (activates) [Li 2005]; Co2+ (activates) [Li 2005]; Fe2+ (activates) [Li 2005]; Mn2+ (activates) [Li 2005]; Fe3+, Cu2+ not activating [Li 2005]; Cd2+ (requires transition metal divalent cations for substrate activation) [Liu 2006]; Co2+ (requires transition metal divalent cations for substrate activation) [Liu 2006]; Fe2+ (requires transition metal divalent cations for substrate activation) [Liu 2006]; Mn2+ (requires transition metal divalent cations for substrate activation) [Liu 2006]; Zn2+ (requires transition metal divalent cations for substrate activation) [Liu 2006]; Co2+ [Martynowski 2006]; Zn2+ (native active site metal) [Martynowski 2006]; Co2+ (after purification, Co2+-reconstituted ACMSD exhibits the highest activity and the greatest stability) [Li 2007]; Mn2+ [Li 2007]; Co2+ (Co-substituted ACMSD shows a comparable activity to the native enzyme) [Gaetjens 2009]; Zn2+ (essential cofactor) [Gaetjens 2009]; Zn2+ (contains zinc) [Huo 2012]
Inhibitors (-) in Pseudomonas fluorescens: pyridine-2,6-dicarboxylic acid (competitive) [Huo 2013]
Ki in Pseudomonas fluorescens: 0.0227 mM for pyridine-2,6-dicarboxylic acid (wild type enzyme, at pH 7.0 and 22°C) [Huo 2013]
KM in Pseudomonas fluorescens: 0.0049 mM for alpha-amino-beta-carboxymuconate-epsilon-semialdehyde (alpha-amino-beta-carboxymuconate-epsilon-semialdehyde decarboxylase loaded with 1 molar equivalent Cd2+) [Li 2005]; 0.0067 mM for alpha-amino-beta-carboxymuconate-epsilon-semialdehyde (alpha-amino-beta-carboxymuconate-epsilon-semialdehyde decarboxylase loaded with 1 molar equivalent Mn2+) [Li 2005]; 0.0232 mM for alpha-amino-beta-carboxymuconate-epsilon-semialdehyde (alpha-amino-beta-carboxymuconate-epsilon-semialdehyde decarboxylase loaded with 1 molar equivalent Co2+) [Li 2005]; 0.0921 mM for alpha-amino-beta-carboxymuconate-epsilon-semialdehyde (alpha-amino-beta-carboxymuconate-epsilon-semialdehyde decarboxylase loaded with 1 molar equivalent Fe2+) [Li 2005]; 0.0096 mM for 2-amino-3-(3-oxoprop-2-enyl)-but-2-enedioate (in 25 mM HEPES buffer pH 7.0, the enzyme contains Zn2+) [Martynowski 2006]; 0.0232 mM for 2-amino-3-(3-oxoprop-2-enyl)-but-2-enedioate (in 25 mM HEPES buffer pH 7.0, the enzyme contains Co2+) [Martynowski 2006]; 0.0075 mM for 2-amino-3-(3-oxoprop-2-enyl)-but-2-enedioate (mutant enzyme H228A, in 25 mM HEPES buffer containing 5% glycerol, pH 7.0, at 22°C) [Li 2006]; 0.0123 mM for 2-amino-3-(3-oxoprop-2-enyl)-but-2-enedioate (mutant enzyme H177A, in 25 mM HEPES buffer containing 5% glycerol, pH 7.0, at 22°C) [Li 2006]; 0.0167 mM for 2-amino-3-(3-oxoprop-2-enyl)-but-2-enedioate (wild type enzyme, in 25 mM HEPES buffer containing 5% glycerol, pH 7.0, at 22°C) [Li 2006]; 0.0241 mM for 2-amino-3-(3-oxoprop-2-enyl)-but-2-enedioate (mutant enzyme H9E, in 25 mM HEPES buffer containing 5% glycerol, pH 7.0, at 22°C) [Li 2006]; 0.0662 mM for 2-amino-3-(3-oxoprop-2-enyl)-but-2-enedioate (mutant enzyme H228E, in 25 mM HEPES buffer containing 5% glycerol, pH 7.0, at 22°C) [Li 2006]; 0.0672 mM for 2-amino-3-(3-oxoprop-2-enyl)-but-2-enedioate (mutant enzyme D294E, in 25 mM HEPES buffer containing 5% glycerol, pH 7.0, at 22°C) [Li 2006]; 0.0096 mM for 2-amino-3-(3-oxoprop-1-en-1-yl)but-2-enedioate (wild type enzyme, at pH 7.0 and 37°C) [Huo 2013]
kcat in Pseudomonas fluorescens: 1.4 s-1 for alpha-amino-beta-carboxymuconate-epsilon-semialdehyde (alpha-amino-beta-carboxymuconate-epsilon-semialdehyde decarboxylase loaded with 1 molar equivalent Mn2+) [Li 2005]; 1.7 s-1 for alpha-amino-beta-carboxymuconate-epsilon-semialdehyde (alpha-amino-beta-carboxymuconate-epsilon-semialdehyde decarboxylase loaded with 1 molar equivalent Cd2+) [Li 2005]; 7.3 s-1 for alpha-amino-beta-carboxymuconate-epsilon-semialdehyde (alpha-amino-beta-carboxymuconate-epsilon-semialdehyde decarboxylase loaded with 1 molar equivalent Co2+) [Li 2005]; 10.2 s-1 for alpha-amino-beta-carboxymuconate-epsilon-semialdehyde (alpha-amino-beta-carboxymuconate-epsilon-semialdehyde decarboxylase?loaded with 1 molar equivalent Fe2+) [Li 2005]; 6.5 s-1 for 2-amino-3-(3-oxoprop-2-enyl)-but-2-enedioate (in 25 mM HEPES buffer pH 7.0, the enzyme contains Zn2+) [Martynowski 2006]; 7.3 s-1 for 2-amino-3-(3-oxoprop-2-enyl)-but-2-enedioate (in 25 mM HEPES buffer pH 7.0, the enzyme contains Co2+) [Martynowski 2006]; 0.019 s-1 for 2-amino-3-(3-oxoprop-2-enyl)-but-2-enedioate (mutant enzyme H228E, in 25 mM HEPES buffer containing 5% glycerol, pH 7.0, at 22°C) [Li 2006]; 0.025 s-1 for 2-amino-3-(3-oxoprop-2-enyl)-but-2-enedioate (mutant enzyme H9E, in 25 mM HEPES buffer containing 5% glycerol, pH 7.0, at 22°C) [Li 2006]; 0.08 s-1 for 2-amino-3-(3-oxoprop-2-enyl)-but-2-enedioate (mutant enzyme D294E, in 25 mM HEPES buffer containing 5% glycerol, pH 7.0, at 22°C) [Li 2006]; 0.11 s-1 for 2-amino-3-(3-oxoprop-2-enyl)-but-2-enedioate (mutant enzyme H228A, in 25 mM HEPES buffer containing 5% glycerol, pH 7.0, at 22°C) [Li 2006]; 0.28 s-1 for 2-amino-3-(3-oxoprop-2-enyl)-but-2-enedioate (mutant enzyme H177A, in 25 mM HEPES buffer containing 5% glycerol, pH 7.0, at 22°C) [Li 2006]; 6.65 s-1 for 2-amino-3-(3-oxoprop-2-enyl)-but-2-enedioate (wild type enzyme, in 25 mM HEPES buffer containing 5% glycerol, pH 7.0, at 22°C) [Li 2006]; 6.5 s-1 for 2-amino-3-(3-oxoprop-1-en-1-yl)but-2-enedioate (wild type enzyme, at pH 7.0 and 22°C) [Huo 2013]
Specific activity in Pseudomonas fluorescens: 0.8 µmol/min/mg (25 mM Hepes buffer at pH 7.0 and 25°C, under not saturating conditions. ACSMD loaded with 1 molar equivalent Mn2+) [Li 2005]; 1.7 µmol/min/mg (25 mM Hepes buffer at pH 7.0 and 25°C, under not saturating conditions. ACSMD loaded with 1 molar equivalent Cd2+) [Li 2005]; 2.9 µmol/min/mg (25 mM Hepes buffer at pH 7.0 and 25°C, under not saturating conditions. ACSMD loaded with 1 molar equivalent Fe2+) [Li 2005]; 5.9 µmol/min/mg (25 mM Hepes buffer at pH 7.0 and 25°C, under not saturating conditions. ACSMD loaded with 1 molar equivalent Co2+) [Li 2005]; 6 µmol/min/mg (in 25 mM HEPES buffer containing 5% glycerol, pH 7.0, at 22°C) [Li 2006]
Variants in Pseudomonas fluorescens: H177A (similar properties like the wild type enzyme) [Martynowski 2006]; D294E (the mutation causes a dramatic loss of enzyme activity, substantial reduction of the metal-binding ability, and an altered metallocenter electronic structure) [Li 2006]; H177A (the mutation causes a dramatic loss of enzyme activity, substantial reduction of the metal-binding ability, and an altered metallocenter electronic structure) [Li 2006]; H228A (the mutation causes a dramatic loss of enzyme activity, substantial reduction of the metal-binding ability, and an altered metallocenter electronic structure) [Li 2006]; H228E (the mutation causes a dramatic loss of enzyme activity, substantial reduction of the metal-binding ability, and an altered metallocenter electronic structure) [Li 2006]; H9E (the mutation causes a dramatic loss of enzyme activity, substantial reduction of the metal-binding ability, and an altered metallocenter electronic structure) [Li 2006]; H228G (the mutant contains iron rather than zinc and is catalytically inactive) [Huo 2012]; H228Y (the mutant contains iron rather than zinc and is catalytically inactive) [Huo 2012]; R239A (catalytically inactive) [Huo 2013]; R239K (catalytically inactive) [Huo 2013]; R51A (catalytically inactive) [Huo 2013]; R51K (catalytically inactive) [Huo 2013]
Subunits in Pseudomonas fluorescens: monomer or dimer (the protein exists in solution as a mixture of both monomer and dimer forms) [Martynowski 2006]; dimer (x-ray crystallography) [Gaetjens 2009]; homodimer [Huo 2013]
Molecular weight in Pseudomonas fluorescens: 37140 Da (deduced from DNA sequence) [Muraki 2003]; 38700 Da (recombinant protein, SDS-PAGE) [Muraki 2003]; 39000 Da (SDS-PAGE) [Li 2005]
pH optimum in Pseudomonas fluorescens: 6-7 [Martynowski 2006]
Crystal structure in Pseudomonas fluorescens: hanging drop vapour diffusion method with 0.1 M Tris (pH 8.75), 15% PEG 5000, and 0.2 M MgCl2, at 20°C [Martynowski 2006]; mutant enzymes Co(II)-H228Y, Zn(II)-H228Y, and Zn(II)-H228G, hanging drop vapor diffusion method, using 0.1 M Tris-HCl (pH 8.75), 0.2 M MgCl2, and 15% (w/v) PEG 5000 [Huo 2012]
Cloning in Pseudomonas fluorescens: nbaD gene overexpressed in Escherichia coli [Muraki 2003]; expressed in Escherichia coli BL21(DE3) cells [Li 2006, Huo 2012, Huo 2013]
Purification in Pseudomonas fluorescens: Q-Sepharose HP column chromatography, Phenyl Sepharose column chromatography [Martynowski 2006]; Ni-NTA superflow resin chromatography and HisPrep FF column chromatography [Li 2006]; Superdex 75 gel filtration [Huo 2013]
Names used in Pseudomonas fluorescens: 2-amino-3-carboxymuconate-6-semialdehyde decarboxylase [Muraki 2003]; NbaD enzyme [Muraki 2003]; ACMSD [Li 2005, Liu 2006, Li 2006, Li 2007, Gaetjens 2009, Huo 2012, Huo 2013]; alpha-amino-beta-carboxymuconate-epsilon-semialdehyde decarboxylase [Li 2005, Liu 2006, Martynowski 2006, Li 2006, Li 2007, Huo 2012, Huo 2013]; ACMSD (member of the metal-dependent amidohydrolase superfamily of the (beta/alpha)8 TIM barrel fold) [Martynowski 2006]; alpha-amino-beta-carboxymuconic-epsilon-semialdehyde decarboxylase [Gaetjens 2009]

Protein in Homo sapiens: human [Fukuoka 1999]; ACMSD (Q8TDX5) (human) [Fukuoka 2002]; studied in [Fukuwatari 2004, Pucci 2007]; ACMSD (Q8TDX5) [Garavaglia 2009, Pellicciari 2018, Huo 2015, Brundin 2016]
Natural substrates and products in Homo sapiens: 2-amino-3-(3-oxoprop-1-en-1-yl)but-2-enedioate -> 2-aminomuconate semialdehyde + CO2 (key enzyme in the regulation of the tryptophan-nicotinamide adenine dinucleotide pathway) [Fukuoka 1999]; 2-amino-3-(3-oxoprop-1-en-1-yl)but-2-enedioate -> 2-aminomuconate-6-semialdehyde + CO2 (tryptophan-niacine pathway) [Fukuoka 2002]; plays a key role in tryptophan catabolism, the enzyme regulates NAD biosynthesis from the amino acid, directly affecting quinolinate and picolinate formation [Pucci 2007]; 2-amino-3-(3-oxoprop-1-en-1-yl)but-2-enedioate -> 2-aminomuconate-6-semialdehyde + CO2 [Garavaglia 2009]
Substrates and products in Homo sapiens: 2-amino-3-(3-oxoprop-1-en-1-yl)but-2-enedioate -> 2-aminomuconate semialdehyde + CO2 [Fukuoka 1999]; 2-amino-3-(3-oxoprop-1-en-1-yl)but-2-enedioate -> 2-aminomuconate-6-semialdehyde + CO2 [Fukuoka 2002, Fukuwatari 2004]; 2-amino-3-(3-oxoprop-2-enyl)-but-2-enedioate -> 2-aminomuconate-6-semialdehyde + CO2 [Pucci 2007]; 2-aminomuconate semialdehyde + CO2 -> 2-amino-3-(3-oxoprop-1-en-1-yl)but-2-enedioate [Huo 2015]
Metals and ions in Homo sapiens: Co2+ (1.0 mM, increases activity to 130%) [Pucci 2007]; Fe2+ (0.1 mM, increases activity to 124%) [Pucci 2007]; not influenced by 1 mM Mg2+, Mn2+, Ni2+ or Ca2+ [Pucci 2007]; the pure enzyme is 100% active in the absence of any metal ion [Pucci 2007]; Zn2+ [Garavaglia 2009]; the addition of one to ten equivalents of Co2+, Cu2+, Fe2+, or Zn2+ to purified ACMSD does not increase enzyme activity [Huo 2015]; Zn2+ (the activity of ACMSD is proportional to the zinc content of the enzyme) [Huo 2015]
Inhibitors (-) in Homo sapiens: p-chloromercuribenzoate [Fukuoka 2002]; mono (2-ethylhexyl) phthalate (92% inhibition of ACMSD activity in the presence of 3 mmol/l mono (2-ethyl hexyl) phthalate, inhibition is reversible) [Fukuwatari 2004]; mono-n-butyl phthalate (18% inhibition of ACMSD activity in the presence of 3 mmol/l mono-n-butyl phthalate) [Fukuwatari 2004]; mono-n-hexyl phthalate (84% inhibition of ACMSD activity in the presence of 3 mmol/l mono-n-hexyl phthalate) [Fukuwatari 2004]; not inhibited by monoethyl phthalate [Fukuwatari 2004]; Cd2+ (0.5 mM, reduces the enzymatic activity to 25%) [Pucci 2007]; Cr3+ (0.5 mM, reduces the enzymatic activity to 35%) [Pucci 2007]; Fe3+ (0.1 mM, reduces the enzymatic activity to 15%) [Pucci 2007]; Kynurenic acid (1 mM, 59% residual activity) [Pucci 2007]; Picolinic acid (1 mM, 47% residual activity) [Pucci 2007]; quinolinic acid (1 mM, 61% residual activity) [Pucci 2007]; Zn2+ (0.1 mM, reduces the enzymatic activity to 6%) [Pucci 2007]; 1,3-dihydroxyacetonephosphate [Garavaglia 2009]; 3-[[[5-cyano-1,6-dihydro-6-oxo-4-(2-thienyl)-2-pyrimidinyl]thio]methyl]phenylacetic acid (potent and selective inhibitor. Treatment of primary hepatocytes significantly increases intracellular NAD+ levels. compound exhibits good solubility with low permeability of cells and no inhibition of cytochrome P450s) [Pellicciari 2018]; not inhibitory: EDTA, 1,10-phenanthroline or 8-hydroxyquinoline-5-sulfonic acid [Huo 2015]
IC50 in Homo sapiens: 0.000013 mM for 3-[[[5-cyano-1,6-dihydro-6-oxo-4-(2-thienyl)-2-pyrimidinyl]thio]methyl]phenylacetic acid (37°C, pH not specified in the publication) [Pellicciari 2018]
KM in Homo sapiens: 0.0065 mM for 2-amino-3-(3-oxoprop-2-enyl)-but-2-enedioate (in 50 mM 4-morpholinepropanesulfonic acid, pH 6.0, at 25°C) [Pucci 2007]; 0.0033 mM for 2-aminomuconate semialdehyde (Cu-substituted enzyme, pH 7.0, temperature not specified in the publication) [Huo 2015]
kcat in Homo sapiens: 1 s-1 for 2-amino-3-(3-oxoprop-2-enyl)-but-2-enedioate (in 50 mM 4-morpholinepropanesulfonic acid, pH 6.0, at 25°C) [Pucci 2007]; 0.1 s-1 for 2-aminomuconate semialdehyde (Cu-substituted enzyme, pH 7.0, temperature not specified in the publication) [Huo 2015]; 4.8 s-1 for 2-aminomuconate semialdehyde (enzyme with 64.4% zinc ion occupancy, pH 7.0, temperature not specified in the publication) [Huo 2015]
Specific activity in Homo sapiens: 0.36 µmol/min/mg (enzyme assay performed at 25°C, pH 8.0 and 50 mmol/l Tris-acetate buffer) [Fukuwatari 2004]; 0.006 µmol/min/mg (crude cell extract, in 50 mM 4-morpholinepropanesulfonic acid, pH 6.0, at 25°C) [Pucci 2007]; 1.39 µmol/min/mg (after 231fold purification, in 50 mM 4-morpholinepropanesulfonic acid, pH 6.0, at 25°C) [Pucci 2007]; 0.8 µmol/min/mg (recombinant enzyme, pH 7.0, temperature not specified in the publication) [Huo 2015]; 3.54 µmol/min/mg (recombinant enzyme, presence of Zn2+ in expression medium, pH 7.0, temperature not specified in the publication) [Huo 2015]
Function in Homo sapiens: physiological function (ACMSD inhibition increases de novo NAD+ biosynthesis) [Pellicciari 2018]; physiological function (amino-beta-carboxymuconate-semialdehyde-decarboxylase limits quinolinic acid formation by competitive production of the neuroprotective metabolite picolinic acid. Decreased ACMSD activity can lead to excess quinolinic acid) [Brundin 2016]
Source tissue in Homo sapiens: brain [Pucci 2007]; kidney [Pucci 2007]; liver [Pucci 2007]; blood plasma [Brundin 2016]; cerebrospinal fluid [Brundin 2016]
Variants in Homo sapiens: H6A (activity decreases by about 82%) [Pucci 2007]; H8A (activity decreases by about 50%) [Pucci 2007]
Subunits in Homo sapiens: monomer [Pucci 2007]
Molecular weight in Homo sapiens: 40000 Da (SDS-PAGE) [Pucci 2007]; 50000 Da (gel filtration) [Pucci 2007]
pH optimum in Homo sapiens: 6.5-8 [Pucci 2007]
Thermal stability in Homo sapiens: -20 °C (the purified protein is sensitive to freezing at -20°C) [Pucci 2007]
Storage in Homo sapiens: 4°C, 10 mM Tris-HCl, pH 8.0, 0.13 m NaCl, several weeks, remains stable [Pucci 2007]; -78°C, enzyme endures freeze/thaw cycles multiple times without a significant loss of activity [Huo 2015]; 4°C, stable for weeks [Huo 2015]
Crystal structure in Homo sapiens: vapour diffusion technique in hanging drop, crystal structure of human alpha-amino-beta-carboxymuconate-epsilon-semialdehyde decarboxylase in complex with the glycolytic intermediate 1,3-dihydroxyacetonephosphate (DHAP), refined to an R-factor of 0.19, 1 mM DHAP, 2% poly(ethylene glycol) (PEG 400), 0.1 M Na/Hepes pH 7.5, 2.0 M ammonium sulphate, mixed with the same amount of a protein solution at a concentration of 12.7 mg/ml, and equilibrated against 500 microL of the reservoir solution, at 20°C [Garavaglia 2009]; molecular docking of inhibitor 3-[[[5-cyano-1,6-dihydro-6-oxo-4-(2-thienyl)-2-pyrimidinyl]thio]methyl]phenylacetic acid. The 2-thiophene ring fits the hydrophobic cleft defined by the Trp191 and Met180 residues [Pellicciari 2018]; EPR spectroscopic study on the Cu-substituted enzyme and crystal structure in the native catalytically active state at 1.99 A resolution, a substrate analogue-bound form at 2.50 A resolution, and a selected active site mutant form with one of the putative substrate binding residues altered at 2.32 A resolution. Each asymmetric unit contains three pairs of dimers. The substrate analogue does not directly coordinate to the metal ion but is bound to the active site by two arginine residues through noncovalent interactions [Huo 2015]
Cloning in Homo sapiens: cDNA cloning [Fukuoka 1999]; cDNA cloning, expressed in COS7 cells [Fukuoka 2002]; expression in COS-7 cells [Fukuwatari 2004]; expressed in Pichia pastoris GS115 cells [Pucci 2007]; expression in Pichia pastoris [Pellicciari 2018]; expression in Escherichia coli [Huo 2015]
Purification in Homo sapiens: partial [Fukuoka 2002]; hydroxyapatite column chromatography, MonoQ column chromatography and Superose 12 gel filtration [Pucci 2007]
Application in Homo sapiens: medicine (quinolinate, non-enzymatically derived from 2-amino-3-(3-oxoprop-2-enyl)-but-2-enedioate is a potent endogenous excitotoxin of neuronal cells, whose elevation in brain is implicated in the pathogenesis of various neurodegenerative disorders, ACMSD is the only known enzyme that can process ACMS to a benign catabolite and thus prevent the accumulation of quinolinate) [Fukuoka 2002]; medicine (the enzyme is an therapeutic target for treating disorders associated with increased levels of tryptophan metabolites) [Pucci 2007]; drug development (inhibition of alpha-amino-beta-carboxymuconate-epsilon-semialdehyde decarboxylase should be explored as a possible novel therapeutic avenue for the treatment of diabetes) [Garavaglia 2009]; medicine (increased quinolic acid levels may result from reduced activity of ACMSD in suicidal subjects. Suicide attempters have reduced picolinic acid levels and a decreased picolinic acid/quinolinic acid ratio in both cerebrospinal fluid and blood. The minor C allele of the ACMSD SNP rs2121337 is more prevalent in suicide attempters and associated with increased cerebrospinal quinolinic acid level) [Brundin 2016]
Names used in Homo sapiens: ACMSDase [Fukuoka 1999]; alpha-amino-beta-carboxymuconate-epsilon-semialdehyde decarboxylase [Fukuoka 1999, Fukuwatari 2004, Garavaglia 2009, Huo 2015]; ACMSD [Fukuoka 2002, Fukuwatari 2004, Pellicciari 2018, Huo 2015]; 2-amino 3-carboxymuconate 6-semialdehyde decarboxylase [Pucci 2007]; ACMS decarboxylase [Pucci 2007]; ACMSD I (enzymatically active form) [Pucci 2007]; hACMSD [Garavaglia 2009]

Protein in Rattus norvegicus: studied in [Shibata 1987, Shibata 1985, Egashira 1998, Sanada 1991, Egashira 1994, Egashira 1992, Egashira 2004, Sasaki 2008, Sasaki 2009, Matsuda 2013]; Wistar strain and Sprague Dawley strain [Shibata 1986]; rat [Fukuoka 1999]; Acmsd (Q8R5M5) (Acmsd (Q8R5M5): Wistar strain; Acmsd (Q8R5M5): rat, Wistar) [Tanabe 2002]; Acmsd (Q8R5M5) (rat) [Fukuoka 2002]; Wistar rat [Fukuwatari 2004]; Acmsd (Q8R5M5) [Matsuda 2014]
Natural substrates and products in Rattus norvegicus: 2-amino-3-(3-oxoprop-1-en-1-yl)but-2-enedioate -> ? (directly related to the concentration of blood muconate) [Shibata 1987]; 2-amino-3-(3-oxoprop-1-en-1-yl)but-2-enedioate -> ? (40% casein diet, nicotinic acid-free, significantly reduces enzyme activity) [Shibata 1985]; 2-amino-3-(3-oxoprop-1-en-1-yl)but-2-enedioate -> ? (expression level of EC 4.1.1.45 might by modulated by linoleic acid or its metabolites) [Egashira 1998]; 2-amino-3-(3-oxoprop-1-en-1-yl)but-2-enedioate -> ? (key enzyme of niacin synthesis from Trp) [Egashira 1998, Egashira 1994]; 2-amino-3-(3-oxoprop-1-en-1-yl)but-2-enedioate -> ? (effect of dietary protein and soybean oil which contains about 85% unsaturated fatty acids) [Sanada 1991]; 2-amino-3-(3-oxoprop-1-en-1-yl)but-2-enedioate -> ? (suppression of the enzyme activity by linoleic acid in relation to its induction by glucocorticoids and dietary protein) [Egashira 1994]; 2-amino-3-(3-oxoprop-1-en-1-yl)but-2-enedioate -> ? (effect of various dietary fatty acids on enzyme activity) [Egashira 1992]; 2-amino-3-(3-oxoprop-1-en-1-yl)but-2-enedioate -> 2-aminomuconate semialdehyde + CO2 (key enzyme in the regulation of the tryptophan-nicotinamide adenine dinucleotide pathway) [Fukuoka 1999]; 2-amino-3-(3-oxoprop-1-en-1-yl)but-2-enedioate -> 2-aminomuconate-6-semialdehyde + CO2 (important enzyme regulating tryptophan-niacin metabolism) [Tanabe 2002]; 2-amino-3-(3-oxoprop-1-en-1-yl)but-2-enedioate -> 2-aminomuconate-6-semialdehyde + CO2 (tryptophan-niacine pathway) [Fukuoka 2002]; key enzyme in NAD biosynthesis from tryptophan [Sasaki 2008]; 2-amino-3-(3-oxoprop-1-en-1-yl)but-2-enedioate -> 2-aminomuconate semialdehyde + CO2 [Matsuda 2013, Matsuda 2014]
Substrates and products in Rattus norvegicus: 2-amino-3-(3-oxoprop-1-en-1-yl)but-2-enedioate -> 2-aminomuconate semialdehyde + CO2 [Shibata 1987, Shibata 1986, Shibata 1985, Egashira 1998, Sanada 1991, Egashira 1994, Egashira 1992, Fukuoka 1999, Sasaki 2008, Sasaki 2009]; 2-amino-3-(3-oxoprop-1-en-1-yl)but-2-enedioate -> 2-aminomuconate-6-semialdehyde + CO2 [Tanabe 2002, Fukuoka 2002, Egashira 2004, Fukuwatari 2004]
Activators (+) in Rattus norvegicus: hepatic ACMSD activity is increased in streptozotocin-induced diabetic rats [Sasaki 2009]
Inhibitors (-) in Rattus norvegicus: p-chloromercuribenzoate [Fukuoka 2002]; mono (2-ethyl hexyl) phthalate (90% inhibition of ACMSD activity in the presence of 3 mmol/l mono (2-ethyl hexyl) phthalate, inhibition is reversible) [Fukuwatari 2004]; mono-n-butyl phthalate (20% inhibition of ACMSD activity in the presence of 3 mmol/l mono-n-butyl phthalate) [Fukuwatari 2004]; mono-n-hexyl phthalate (60% inhibition of ACMSD activity in the presence of 3 mmol/l mono-n-hexyl phthalate) [Fukuwatari 2004]; not inhibited by monoethyl phthalate [Fukuwatari 2004]; eicosapentaenoic acid (ACMSD mRNA levels in primary hepatocytes are decreased by the incubation with high concentrations of eicosapentaenoic acid) [Sasaki 2008]; linoleic acid (ACMSD mRNA levels in primary hepatocytes are decreased by the incubation with high concentrations of linoleic acid) [Sasaki 2008]; MK886 does not influence the suppressive effects of polyunsaturated fatty acids on ACMSD activity [Sasaki 2008]; WY-14,643 (ACMSD mRNA levels in primary hepatocytes are decreased by the incubation with high concentrations of WY-14,643) [Sasaki 2008]
KM in Rattus norvegicus: 0.013 mM for 2-amino-3-carboxymuconate-6-semialdehyde (pH 6.0, 25°C, kidney enzyme) [Tanabe 2002]; 0.014 mM for 2-amino-3-carboxymuconate-6-semialdehyde (pH 6.0, 25°C, liver enzyme) [Tanabe 2002]
Specific activity in Rattus norvegicus: 8.07 µmol/min/mg (in kidney) [Tanabe 2002]; 8.82 µmol/min/mg (in liver) [Tanabe 2002]; ACMSD assay at pH 7.0 and in 50 mM potassium phosphate buffer. ACMSD activity is suppressed 20fold and 4fold after feeding of rats with linoleic acid concentrations of 20% and 10% respectively compared to 40 micromol/h/g protein without feeding of linoleic acid. Palmitic acid, stearic acid and oleic acid do not suppress ACMSD activity. N-3 fatty acids suppress ACMSD activity even at only 2% in diets. [Egashira 2004]; 9.3 micromol/h/g liver, enzyme assay performed at 25°C, pH 8.0 and in 50 mmol/l Tris-acetate buffer [Fukuwatari 2004]
Function in Rattus norvegicus: metabolism (the enzyme plays a key role in NAD+ biosynthesis from tryptophan. The enzyme is associated with cholesterol metabolism) [Matsuda 2014]
Expression in Rattus norvegicus: down-regulated (enzyme mRNA expression and activity is decreased by phytol in a dose-dependent manner (80% at 0.1 mM)) [Matsuda 2013]; down-regulated (the enzyme activity in hypercholesterolemic rats is decreased in liver but not in kidney) [Matsuda 2014]; up-regulated (gene expression is positively regulated by SREBP-2 in the hypercholesterolemic rat and rat primary hepatocytes) [Matsuda 2014]
Source tissue in Rattus norvegicus: liver [Shibata 1985, Egashira 1998, Sanada 1991, Egashira 1994, Egashira 1992, Egashira 2004, Fukuwatari 2004, Matsuda 2013, Matsuda 2014]; kidney [Sanada 1991, Matsuda 2014]; hepatocyte [Sasaki 2008, Sasaki 2009, Matsuda 2014]
Molecular weight in Rattus norvegicus: 41000 Da [Fukuoka 1999]; 38090 Da (deduced from cDNA) [Tanabe 2002]; 39000 Da (SDS-PAGE) [Tanabe 2002]
pH optimum in Rattus norvegicus: 5.5-6.5 [Tanabe 2002]
Thermal stability in Rattus norvegicus: 40-60 °C (activity is decreased by 25% after 5 min at 40°C, but thereafter is stable for up to 30 min, activity is completely lost by incubation at 60°C for 30 min) [Tanabe 2002]
Cloning in Rattus norvegicus: cDNA cloning [Fukuoka 1999]; cDNA cloning, ACMSD ORF is inserted into a mammalian expression vector and transfected into human hepatoma HepG2 cells [Tanabe 2002]
Application in Rattus norvegicus: medicine (during the metabolism of tryptophan, ACMSD is able to influence directly the production of quinolinate, a potent endogenous excitotoxin, have roles in the pathogenesiof epilepsy, Huntington's disease, Alzheimer's disease and demetia resulting from AIDS, and picolinate which may influence the immune system in macrophages and apoptosis in human leukaemia cell lines) [Tanabe 2002]; medicine (quinolinate, non-enzymatically derived from 2-amino-3-(3-oxoprop-2-enyl)-but-2-enedioate is a potent endogenous excitotoxin of neuronal cells, whose elevation in brain is implicated in the pathogenesis of various neurodegenerative disorders, ACMSD is the only known enzyme that can process ACMS to a benign catabolite and thus prevent the accumulation of quinolinate) [Fukuoka 2002]
Names used in Rattus norvegicus: ACMSDase [Fukuoka 1999]; alpha-amino-beta-carboxymuconate-epsilon-semialdehyde decarboxylase [Fukuoka 1999, Egashira 2004, Fukuwatari 2004, Sasaki 2008, Matsuda 2013, Matsuda 2014]; 2-amino-3-carboxymuconate-6-semialdehyde decarboxylase [Tanabe 2002]; ACMSD [Tanabe 2002, Fukuoka 2002, Egashira 2004, Fukuwatari 2004, Sasaki 2008, Sasaki 2009, Matsuda 2013, Matsuda 2014]; alpha-amino beta-carboxymuconate epsilon-semialdehyde decarboxylase [Sasaki 2009]; picolinic carboxylase [Matsuda 2014]

References:
[Shibata 1987] Shibata, K. Tryptophan-niacin metabolism in alloxan diabetic rats and partial prevention of alloxan diabetes by nicotinamide (1987), Agric. Biol. Chem., 51, 811-816.
[Shibata 1986] Shibata, K.; Hayakawa, T.; Iwai, K. Comparison of the enzyme activities in the tryptophan-NAD pathway between the Wistar and Sprague Dawley strains of rats (1986), Agric. Biol. Chem., 50, 1643-1644.
[Shibata 1985] Shibata, K.; Murata, K. Comparison of the activity of the tryptophan-NAD pathway between rats fed a fat-free diet and a fat diet (1985), Agric. Biol. Chem., 49, 2899-2904.
[Egashira 1998] Egashira, Y.; Tanabe, A.; Ohta, T.; Sanada, H. Dietary linoleic acid alters alpha-amino-beta-carboxymuconate-epsilon-semialdehyde decarboxylase (ACMSD), a key enzyme of niacin synthesis from tryptophan, in the process of protein expression in rat liver (1998), J. Nutr. Sci. Vitaminol., 44, 129-136.
[Sanada 1991] Sanada, H.; Takahashi, T.; Miyazaki, M. Effects of dietary fat and protein on the activity of alpha-amino-beta-carboxymuconate-epsilon-semialdehyde decarboxylase and the urinary excretion of niacin metabolites in rats (1991), J. Nutr. Sci. Vitaminol., 37, 39-51.
[Egashira 1994] Egashira, Y.; Ogawara, R.; Ohta, T.; Sanada, H. Suppression of rat hepatic alpha-amino-beta-carboxymuconate-epsilon-semialdehyde decarboxylase (ACMSD) activity by linoleic acid in relation to its induction by glucocorticoids and dietary protein (1994), Biosci. Biotechnol. Biochem., 58, 339-343.
[Egashira 1992] Egashira, Y.; Yamamiya, Y.; Sanada, H. Effects of various dietary fatty acids on alpha-amino-beta-carboxymuconate-epsilon-semialdehyde decarboxylase activity in rat liver (1992), Biosci. Biotechnol. Biochem., 56, 2015-2019.
[Fukuoka 1999] Fukuoka, S.; Tanabe, A.; Egashira, Y.; Sanada, H.; Shin, M.; Shibata, K. Identification of cDNAs encoding alpha-amino-beta-carboxymuconate-epsilon-semialdehyde decarboxylase (ACMSDase) (1999), Adv. Exp. Med. Biol., 467, 615-618.
[Muraki 2003] Muraki, T.; Taki, M.; Hasegawa, Y.; Iwaki, H.; Lau, P.C. Prokaryotic homologs of the eukaryotic 3-hydroxyanthranilate 3,4-dioxygenase and 2-amino-3-carboxymuconate-6-semialdehyde decarboxylase in the 2-nitrobenzoate degradation pathway of Pseudomonas fluorescens strain KU-7 (2003), Appl. Environ. Microbiol., 69, 1564-1572.
[Tanabe 2002] Tanabe, A.; Egashira, Y.; Fukuoka, S.; Shibata, K.; Sanada, H. Purification and molecular cloning of rat 2-amino-3-carboxymuconate-6-semialdehyde decarboxylase (2002), Biochem. J., 361, 567-575.
[Fukuoka 2002] Fukuoka, S.; Ishiguro, K.; Yanagihara, K.; Tanabe, A.; Egashira, Y.; Sanada, H.; Shibata, K. Identification and expression of a cDNA encoding human alpha-amino-beta-carboxymuconate-epsilon-semialdehyde decarboxylase (ACMSD). A key enzyme for the tryptophan-niacine pathway and "quinolinate hypothesis" (2002), J. Biol. Chem., 277, 35162-35167.
[Egashira 2004] Egashira, Y.; Murotani, G.; Tanabe, A.; Saito, K.; Uehara, K.; Morise, A.; Sato, M.; Sanada, H. Differential effects of dietary fatty acids on rat liver alpha-amino-beta-carboxymuconate-epsilon-semialdehyde decarboxylase activity and gene expression (2004), Biochim. Biophys. Acta, 1686, 118-124.
[Li 2005] Li, T.; Walker, A.L.; Iwaki, H.; Hasegawa, Y.; Liu, A. Kinetic and spectroscopic characterization of ACMSD from Pseudomonas fluorescens reveals a pentacoordinate mononuclear metallocofactor (2005), J. Am. Chem. Soc., 127, 12282-12290.
[Fukuwatari 2004] Fukuwatari, T.; Ohsaki, S.; Fukuoka, S.; Sasaki, R.; Shibata, K. Phthalate esters enhance quinolinate production by inhibiting alpha-amino-beta-carboxymuconate-epsilon-semialdehyde decarboxylase (ACMSD), a key enzyme of the tryptophan pathway (2004), Toxicol. Sci., 81, 302-308.
[Liu 2006] Liu, A.; Zhang, H. Transition metal-catalyzed nonoxidative decarboxylation reactions (2006), Biochemistry, 45, 10407-10411.
[Martynowski 2006] Martynowski, D.; Eyobo, Y.; Li, T.; Yang, K.; Liu, A.; Zhang, H. Crystal structure of alpha-amino-beta-carboxymuconate-epsilon-semialdehyde decarboxylase: insight into the active site and catalytic mechanism of a novel decarboxylation reaction (2006), Biochemistry, 45, 10412-10421.
[Li 2006] Li, T.; Iwaki, H.; Fu, R.; Hasegawa, Y.; Zhang, H.; Liu, A. Alpha-amino-beta-carboxymuconic-epsilon-semialdehyde decarboxylase (ACMSD) is a new member of the amidohydrolase superfamily (2006), Biochemistry, 45, 6628-6634.
[Pucci 2007] Pucci, L.; Perozzi, S.; Cimadamore, F.; Orsomando, G.; Raffaelli, N. Tissue expression and biochemical characterization of human 2-amino 3-carboxymuconate 6-semialdehyde decarboxylase, a key enzyme in tryptophan catabolism (2007), FEBS J., 274, 827-840.
[Li 2007] Li, T.; Ma, J.K.; Hosler, J.P.; Davidson, V.L.; Liu, A. Detection of transient intermediates in the metal-dependent nonoxidative decarboxylation catalyzed by alpha-amino-beta-carboxymuconate-epsilon-semialdehyde decarboxylase (2007), J. Am. Chem. Soc., 129, 9278-9279.
[Gaetjens 2009] Gaetjens, J.; Mullins, C.S.; Kampf, J.W.; Thuery, P.; Pecoraro, V.L. Corroborative cobalt and zinc model compounds of alpha-amino-beta-carboxymuconic-epsilon-semialdehyde decarboxylase (ACMSD) (2009), Dalton Trans., 2009, 51-62.
[Sasaki 2008] Sasaki, N.; Egashira, Y.; Sanada, H. Down-regulation of alpha-amino-beta-carboxymuconate-epsilon-semialdehyde decarboxylase by polyunsaturated fatty acids in hepatocytes is not mediated by PPARalpha (2008), Eur. J. Nutr., 47, 80-86.
[Sasaki 2009] Sasaki, N.; Egashira, Y.; Sanada, H. Production of L-tryptophan-derived catabolites in hepatocytes from streptozotocin-induced diabetic rats (2009), Eur. J. Nutr., 48, 145-153.
[Garavaglia 2009] Garavaglia, S.; Perozzi, S.; Galeazzi, L.; Raffaelli, N.; Rizzi, M. The crystal structure of human alpha-amino-beta-carboxymuconate-epsilon-semialdehyde decarboxylase in complex with 1,3-dihydroxyacetonephosphate suggests a regulatory link between NAD synthesis and glycolysis (2009), FEBS J., 276, 6615-6623.
[Huo 2012] Huo, L.; Fielding, A.J.; Chen, Y.; Li, T.; Iwaki, H.; Hosler, J.P.; Chen, L.; Hasegawa, Y.; Que, L.; Liu, A. Evidence for a dual role of an active site histidine in alpha-amino-beta-carboxymuconate-epsilon-semialdehyde decarboxylase (2012), Biochemistry, 51, 5811-5821.
[Matsuda 2013] Matsuda, H.; Gomi, R.T.; Hirai, S.; Egashira, Y. Effect of dietary phytol on the expression of alpha-amino-beta-carboxymuconate-epsilon-semialdehyde decarboxylase, a key enzyme of tryptophan-niacin metabolism, in rats (2013), Biosci. Biotechnol. Biochem., 77, 1416-1419.
[Matsuda 2014] Matsuda, H.; Sato, M.; Yakushiji, M.; Koshiguchi, M.; Hirai, S.; Egashira, Y. Regulation of rat hepatic alpha-amino-beta-carboxymuconate-epsilon-semialdehyde decarboxylase, a key enzyme in the tryptophan-NAD pathway, by dietary cholesterol and sterol regulatory element-binding protein-2 (2014), Eur. J. Nutr., 53, 469-477.
[Huo 2013] Huo, L.; Davis, I.; Chen, L.; Liu, A. The power of two: arginine 51 and arginine 239* from a neighboring subunit are essential for catalysis in alpha-amino-beta-carboxymuconate-epsilon-semialdehyde decarboxylase (2013), J. Biol. Chem., 288, 30862-30871.
[Pellicciari 2018] Pellicciari, R.; Liscio, P.; Giacche, N.; De Franco, F.; Carotti, A.; Robertson, J.; Cialabrini, L.; Katsyuba, E.; Raffaelli, N.; Auwerx, J. alpha-Amino-beta-carboxymuconate-epsilon-semialdehyde decarboxylase (ACMSD) inhibitors as novel modulators of de novo nicotinamide adenine dinucleotide (NAD+) biosynthesis (2018), J. Med. Chem., 61, 745-759 .
[Huo 2015] Huo, L.; Liu, F.; Iwaki, H.; Li, T.; Hasegawa, Y.; Liu, A. Human alpha-amino-beta-carboxymuconate-epsilon-semialdehyde decarboxylase (ACMSD) a structural and mechanistic unveiling (2015), Proteins, 83, 178-187 .
[Brundin 2016] Brundin, L.; Sellgren, C.; Lim, C.; Grit, J.; Palsson, E.; Landen, M.; Samuelsson, M.; Lundgren, K.; Brundin, P.; Fuchs, D.; Postolache, T.; Traskman-Bendz, L.; Guillemin, G.; Erhardt, S. An enzyme in the kynurenine pathway that governs vulnerability to suicidal behavior by regulating excitotoxicity and neuroinflammation (2016), Transl. Psychiatry, 6, e865 .